Mechanisms and roles of tryptophan (Trp) metabolites in intestinal immune regulation
The gut microbiota and its metabolites: novel therapeutic targets for inflammatory bowel disease. Xingyu Shen, et al. Front Immunol. 2025 Nov 24;16(NA). PMC12682805, F3

Mechanisms and roles of tryptophan (Trp) metabolites in intestinal immune regulation. Most Trp (~95%) is metabolized via the kynurenine (KYN) pathway, where indoleamine 2,3-dioxygenase 1 (IDO-1) or tryptophan 2,3-dioxygenase (TDO) catalyze the conversion of Trp to KYN and its downstream metabolites; these metabolites can activate the aryl hydrocarbon receptor (AHR), which regulates intestinal immunity. A minor fraction of Trp (~5%) is metabolized by the gut microbiota into indole and its derivatives; these microbial metabolites can engage AHR or pregnane X receptor (PXR), balancing immune responses. Less than 2% of Trp is sequentially converted to 5-hydroxytryptophan (5-HTP) by tryptophan hydroxylase (TPH) and then decarboxylated to 5-hydroxytryptamine (5-HT) via aromatic L-amino acid decarboxylase (AADC); 5-HT exerts immunomodulatory effects by binding to 5-hydroxytryptamine receptors (5-HTRs) on immune cells

Automatic matches of the figure's words to Homo sapiens gene names (unchecked): ID1, CD4, AHR
